Neuroprotective Potential of Aromatic Herbs: Rosemary, Sage, and Lavender
Neuroprotective Potential of Aromatic Herbs: Rosemary, Sage, and Lavender. Arezoo Faridzadeh, et al. Front Neurosci. 2022;16:909833. PMC9297920, F1

Neuroprotective effects of sage, lavender, and rosemary in neurological disorders. Sage, lavender, and rosemary exert neuroprotective effects mainly through increasing neurotransmitters and antioxidants, activating ERK/CREB/BDNF pathway, and inhibition of β-amyloid, pro-inflammatory cytokines, and Acetylcholine esterase (AChE) activity. BDNF, brain-derived neurotrophic factor; CREB, cyclic AMP response element-binding protein; NR, neurotransmitters receptor; ERK, extracellular signal-related kinase; TNF, tumor necrosis factor; TrkB, BDNF/NT-3 receptor.
